NUP37 (Homo sapiens): relations recorded in Comparative Toxicogenomics Database
Gene-to-gene relations here were derived automatically, often by joining two papers through a shared chemical. They need not mean that one gene acts on the other.

NUP37 has its expression controlled by INS [PMID 28628672].
NUP37 has its state changed by AQP7 [PMID 11972053, 32406909]; AQP9 [PMID 11972053, 19341753, 32406909]; AS3MT [PMID 28537708, 32406909]; CTSL [PMID 23968587, 32406909]; GSTO1 [PMID 16930657, 32406909]; PNP [PMID 12928150, 19248796, 32406909]; SLCO1B1 [PMID 16479312, 32406909].
NUP37 is affected by (-)-epigallocatechin 3-gallate [PMID 22079256]; 2,2',4,4'-Tetrabromodiphenyl ether [PMID 31675489]; 2-methylcholine [PMID 21179406]; 2-palmitoylglycerol [PMID 37199045]; 3-isobutyl-1-methyl-7H-xanthine [PMID 28628672]; 4,4'-sulfonyldiphenol [PMID 28628672]; Lactic Acid [PMID 30851411]; Salinomycin [PMID 19682730]; all-trans-retinoic acid [PMID 33167477]; arsenite(3-) [PMID 32406909]; benzo[a]pyrene diol epoxide I [PMID 19150397, 20382639]; bisphenol A [PMID 28628672, 29275510, 31675489, 37567409]; calcitriol [PMID 21592394]; cobalt dichloride [PMID 19320972]; copper(II) sulfate [PMID 19549813]; coumestrol [PMID 19167446]; dexamethasone [PMID 28628672]; dicrotophos [PMID 28302478]; indometacin [PMID 28628672]; ivermectin [PMID 32959892]; paracetamol [PMID 21420995]; potassium chromate [PMID 22079256]; tert-butyl hydroperoxide [PMID 15336504]; testosterone [PMID 21592394].
NUP37 is in a complex with G3BP1.